Curated chemical-gene interactions, Comparative Toxicogenomics Database
Organism: Homo sapiens

The compound results in decreased activity of protein:
- FPGS (PMID 19426680)

Interactions in context:
- ABCC4 gene mutant form affects the susceptibility to the compound (PMID 19426680)
- ABCG2 protein affects the transport of the compound (PMID 17032904)
- ABCG2 protein results in increased export of the compound (PMID 17032904)
- Pantoprazole inhibits the reaction [ABCG2 protein affects the transport of the compound] (PMID 17032904)
- Protons promotes the reaction [ABCG2 protein results in increased export of the compound] (PMID 17032904)
- ARID5B gene SNP affects the abundance of the compound (PMID 24712521)
- GGH mRNA results in decreased susceptibility to the compound (PMID 19426680)
- MTHFR mRNA results in decreased susceptibility to the compound (PMID 19426680)
- the compound inhibits the reaction [SLCO1A2 mRNA results in increased import of estrone sulfate] (PMID 16702441)

Compound: 7-hydroxymethotrexate (MeSH C011864)
